L1PA16
Homo sapiens, OmniPath curated lncRNA targets

Targets, direction not stated (3):
- SFPQ (splicing factor proline and glutamine rich): lncrnadb; PMID 19625619
- APH1A (aph-1A gamma-secretase subunit): lncrnadb; PMID 19625619
- IGFBP7 (insulin like growth factor binding protein 7): lncrnadb; PMID 19625619
